Organism: Prochlorococcus marinus (strain NATL2A)

Sub-pathway: CO(2) and NH(3) from urea (urease route)
Step 1 of 1: Urease subunit gamma, gene ureA (PMN2A_1053), UniProt Q46IY5, EC 3.5.1.5
  urea + 2 H2O + H(+) = hydrogencarbonate + 2 NH4(+) [RHEA:20557]
  Location: Cytoplasm
  Evidence for the pathway: by sequence model
Step 1 of 1: Urease subunit beta, gene ureB (PMN2A_1054), UniProt Q46IY4, EC 3.5.1.5
  urea + 2 H2O + H(+) = hydrogencarbonate + 2 NH4(+) [RHEA:20557]
  Location: Cytoplasm
  Evidence for the pathway: by sequence model
Step 1 of 1: Urease subunit alpha, gene ureC (PMN2A_1055), UniProt Q46IY3, EC 3.5.1.5
  urea + 2 H2O + H(+) = hydrogencarbonate + 2 NH4(+) [RHEA:20557]
  Cofactors: Ni cation
  Location: Cytoplasm
  Evidence for the pathway: by sequence model

Pathway: urea degradation (nitrogen metabolism) in Prochlorococcus marinus (strain NATL2A).
